Protoheme biosynthesis in Desulfovibrio desulfuricans (strain ATCC 27774 / DSM 6949 / MB)

Class: Porphyrin-containing compound metabolism

Member: Siroheme decarboxylase alpha subunit, gene Ddes_0286, UniProt B8J364, EC 4.1.1.111
  siroheme + 2 H(+) = 12,18-didecarboxysiroheme + 2 CO2 [RHEA:19093] PMID:24865947
  Function: Involved in siroheme-dependent heme b biosynthesis. Catalyzes the decarboxylation of siroheme into didecarboxysiroheme (PubMed:24865947). Siroheme is decarboxylated to monodecarboxysiroheme, which is in turn decarboxylated to didecarboxysiroheme (PubMed:24865947).
  Evidence for the pathway: experimental (PMID:24865947)
Member: Siroheme decarboxylase beta subunit, gene Ddes_2018, UniProt B8J3A4, EC 4.1.1.111
  siroheme + 2 H(+) = 12,18-didecarboxysiroheme + 2 CO2 [RHEA:19093] PMID:24865947
  Function: Involved in siroheme-dependent heme b biosynthesis. Catalyzes the decarboxylation of siroheme into didecarboxysiroheme (PubMed:24865947). Siroheme is decarboxylated to monodecarboxysiroheme, which is in turn decarboxylated to didecarboxysiroheme (PubMed:24865947).
  Evidence for the pathway: experimental (PMID:24865947)
